tetrahydrogeranylgeranyl-bacteriopheophytin (cpd25565) in ModelSEED biochemistry

formula C55H75N4O6, charge 1, mass 885.0; SMILES CCC1c2cc3[nH]c4c(c3C)C(=O)C(C(=O)OC)c4c3nc(cc4[nH]c(cc([nH+]2)C1C)c(C(C)=O)c4C)[C@@H](C)[C@@H]3CCC(=O)OC/C=C(\C)CCC[C@H](C)CCC[C@H](C)CCC=C(C)C; InChIKey DWXKAXDNMARDHM-DNVABSISSA-O

Synonyms: tetrahydrogeranylgeranyl bacteriopheophytin

MetaCyc CPD-9100

Formed in:
- NADPH + H+ + dihydrogeranylgeranyl-bacteriopheophytin <=> NADP + tetrahydrogeranylgeranyl-bacteriopheophytin (rxn25158)
- NADP + bacteriophaeophytin a => NADPH + H+ + tetrahydrogeranylgeranyl-bacteriopheophytin (rxn25159)